Mcoln2 (MGI:MGI:1915529)
GO-CAM causal activity model. Organism: Mus musculus.

Annotated activities:
- Mcoln2 has identical protein binding; input Mcoln2 [physical interaction: PMID 26432893]
- Mcoln2 acts causally upstream of or within positive regulation of macrophage inflammatory protein 1 alpha production (occurs in macrophage) [mutant phenotype: PMID 26432893]
- Mcoln2 acts causally upstream of or within macrophage migration [mutant phenotype: PMID 26432893]
- Mcoln2 acts causally upstream of or within positive regulation of monocyte chemotactic protein-1 production (occurs in macrophage) [mutant phenotype: PMID 26432893]
- Mcoln2 acts causally upstream of or within positive regulation of chemokine (C-C motif) ligand 5 production (occurs in macrophage) [mutant phenotype: PMID 26432893]
- Mcoln2 acts causally upstream of or within regulation of chemokine (C-X-C motif) ligand 2 production (occurs in macrophage) [mutant phenotype: PMID 26432893]
- Mcoln2 acts causally upstream of or within positive regulation of chemokine (C-X-C motif) ligand 2 production (occurs in macrophage) [mutant phenotype: PMID 26432893]
- Mcoln2 acts causally upstream of or within positive regulation of chemokine production (occurs in macrophage) [mutant phenotype: PMID 26432893]
- Mcoln2 acts causally upstream of or within neutrophil migration [mutant phenotype: PMID 26432893]
Other statements:
- Mcoln2 (located in recycling endosome (part of macrophage)) [direct assay: PMID 26432893]
- Mcoln2 (located in recycling endosome (part of microglial cell)) [direct assay: PMID 26432893]